Category: Atypical juvenile parkinsonism
Organism: Homo sapiens
Source: DisGeNet, disease

Members (3):
- DNAJC6, PODXL, SYNJ1